# putative membrane protein
KEGG ortholog K08976

[Functional classification]
* KEGG Orthology (KO) > Not Included in Pathway or Brite > Poorly characterized > General function prediction only

[Genes in model organisms]
* Bacillus subtilis subsp. subtilis 168: yozB

[Cross-references]
* COG: COG2322
